Pathway: thiamine diphosphate biosynthesis
Organism: Escherichia coli (strain UTI89 / UPEC)

Class: Cofactor biosynthesis

Member: tRNA sulfurtransferase, gene thiI (UTI89_C0446), UniProt Q1RFB7, EC 2.8.1.4
  [ThiI sulfur-carrier protein]-S-sulfanyl-L-cysteine + a uridine in tRNA + 2 reduced [2Fe-2S]-[ferredoxin] + ATP + H(+) = [ThiI sulfur-carrier protein]-L-cysteine + a 4-thiouridine in tRNA + 2 oxidized [2Fe-2S]-[ferredoxin] + AMP + diphosphate [RHEA:24176]
  [ThiS sulfur-carrier protein]-C-terminal Gly-Gly-AMP + S-sulfanyl-L-cysteinyl-[cysteine desulfurase] + AH2 = [ThiS sulfur-carrier protein]-C-terminal-Gly-aminoethanethioate + L-cysteinyl-[cysteine desulfurase] + A + AMP + 2 H(+) [RHEA:43340]
  Location: Cytoplasm
  Function: Catalyzes the ATP-dependent transfer of a sulfur to tRNA to produce 4-thiouridine in position 8 of tRNAs, which functions as a near-UV photosensor. Also catalyzes the transfer of sulfur to the sulfur carrier protein ThiS, forming ThiS-thiocarboxylate. This is a step in the synthesis of thiazole, in the thiamine biosynthesis pathway. The sulfur is donated as persulfide by IscS.
  Evidence for the pathway: by sequence model

Sub-pathway: 4-methyl-5-(2-phosphoethyl)-thiazole from 5-(2-hydroxyethyl)-4-methylthiazole
Step 1 of 1: Hydroxyethylthiazole kinase, gene thiM (UTI89_C2378), UniProt Q1R9W8, EC 2.7.1.50
  5-(2-hydroxyethyl)-4-methylthiazole + ATP = 4-methyl-5-(2-phosphooxyethyl)-thiazole + ADP + H(+) [RHEA:24212]
  Cofactors: Mg(2+)
  Evidence for the pathway: by sequence model

Sub-pathway: thiamine phosphate from 4-amino-2-methyl-5-diphosphomethylpyrimidine and 4-methyl-5-(2-phosphoethyl)-thiazole
Step 1 of 1: Thiamine-phosphate synthase, gene thiE (UTI89_C3826), UniProt Q1R5V9, EC 2.5.1.3
  2-[(2R,5Z)-2-carboxy-4-methylthiazol-5(2H)-ylidene]ethyl phosphate + 4-amino-2-methyl-5-(diphosphooxymethyl)pyrimidine + 2 H(+) = thiamine phosphate + CO2 + diphosphate [RHEA:47844]
  2-(2-carboxy-4-methylthiazol-5-yl)ethyl phosphate + 4-amino-2-methyl-5-(diphosphooxymethyl)pyrimidine + 2 H(+) = thiamine phosphate + CO2 + diphosphate [RHEA:47848]
  4-methyl-5-(2-phosphooxyethyl)-thiazole + 4-amino-2-methyl-5-(diphosphooxymethyl)pyrimidine + H(+) = thiamine phosphate + diphosphate [RHEA:22328]
  Cofactors: Mg(2+)
  Evidence for the pathway: by sequence model

Sub-pathway: thiamine phosphate from thiamine
Step 1 of 1: Thiamine kinase, gene thiK (UTI89_C1234), UniProt Q1RD48, EC 2.7.1.89
  thiamine + ATP => thiamine phosphate + ADP + H(+) [RHEA:12012]
  Evidence for the pathway: by sequence model
